Pathway figure: TLR signaling and domain organization of TLR8
Paper: Targeting the innate immune receptor TLR8 using small-molecule agents. Kentaro Sakaniwa, et al. Acta Crystallogr D Struct Biol. 2020 Jul 1;76(Pt 7):621-629. PMC7336380, F1
Automatic matches of the figure's words to Homo sapiens gene names (unchecked): TLR10, LRR1, TLR4, TLR1, TLR2, TLR6, TLR5, MYD88, TIRAP, TLR9, TLR7, TLR8, TRAF6, TLR3, TRAF3, IRF7, IRF3

Caption: TLR signaling and domain organization of TLR8. (a) Overview of TLR ligand and signaling pathways. All TLRs except for TLR3 transduce signals through the MyD88-dependent pathway, and TLR3 and TLR4 transduce signals through a TRIF-dependent pathway, activating transcription factors such as NF-κB, AP-1, IRF3 or IRF7. Finally, TLR signaling induces inflammatory cytokines or interferons. (b) Schematic representation of TLR8. The ectodomain of TLR8 consists of 26 LRRs and the N-terminal and the C-terminal regions. A characteristic loop, the Z-loop, is inserted between LRR14 and LRR15. A single transmembrane helix and the TIR domain are located on the C-terminus.
